Organism: Burkholderia mallei (strain ATCC 23344)

Sub-pathway: CO(2) and NH(3) from urea (urease route)
Step 1 of 1: Urease subunit gamma, gene ureA (BMA2182), UniProt Q62HS2, EC 3.5.1.5
  urea + 2 H2O + H(+) = hydrogencarbonate + 2 NH4(+) [RHEA:20557]
  Location: Cytoplasm
  Evidence for the pathway: by sequence model
Step 1 of 1: Urease subunit beta, gene ureB (BMA2183), UniProt Q62HS1, EC 3.5.1.5
  urea + 2 H2O + H(+) = hydrogencarbonate + 2 NH4(+) [RHEA:20557]
  Location: Cytoplasm
  Evidence for the pathway: by sequence model
Step 1 of 1: Urease subunit alpha, gene ureC (BMA2184), UniProt Q62HS0, EC 3.5.1.5
  urea + 2 H2O + H(+) = hydrogencarbonate + 2 NH4(+) [RHEA:20557]
  Cofactors: Ni cation
  Location: Cytoplasm
  Evidence for the pathway: by sequence model

Pathway: urea degradation (nitrogen metabolism) in Burkholderia mallei (strain ATCC 23344).
